Organism: Homo sapiens
Source: CORUM
Cell line: HT29-Cl.19A colonic epithelial cells
Purification: coimmunoprecipitation; fluorescence technology; pull down
Reference: PMID 12209004

Subunits (2):
- SNAP23 (synaptosome associated protein 23): Synaptosomal-associated protein 23
- STX1A (syntaxin 1A): Syntaxin-1A

Complex: SNARE complex (SNAP23, STX1A)
SNARE (N-ethylmaleimide-sensitive factor attachment protein receptor) complexes are responsible for membrane fusion in the secretory pathway. SNAP-23 physically associates with CFTR by binding to its amino-terminal tail, a region that modulates channel gating.
Functions: vesicle fusion; synaptic vesicle exocytosis; SNARE complex; synaptic vesicle transport; membrane fusion; regulation of chloride transport
